Ergothioneine (cpd03301) in ModelSEED biochemistry

formula C9H15N3O2S, charge 0, mass 229.0; SMILES C[N+](C)(C)[C@@H](Cc1c[nH]c(=S)[nH]1)C(=O)[O-]; InChIKey SSISHJJTAXXQAX-ZETCQYMHSA-N

Synonyms: (2S)-3-(2-sulfanylidene-2,3-dihydro-1H-imidazol-3-ium-4-yl)-2-(trimethylazaniumyl)propanoate; Nalpha,Nalpha,Nalpha-trimethyl-2-sulfanylidene-2,3-dihydro-L-histidine; ergothioneine cation

KEGG C05570; MetaCyc Ergothioneine; ChEBI 134344

Formed in:
- (CH3)3N + Thiourocanic acid => Ergothioneine (rxn03331)
- S + Hercynine <=> Ergothioneine (rxn03332)
- Donor-H2 + S-(hercyn-2-yl)-L-cysteine S-oxide <=> NH3 + Pyruvate + Ergothioneine + Acceptor (rxn40957, EC 4.4.1.36)
- Donor-H2 + 2-(hydroxysulfanyl)hercynine <=> H2O + Ergothioneine + Acceptor (rxn43232)
- ergothioneine (thione form) <=> Ergothioneine (rxn43557)
- 2 H+ + Donor-H2 + S-(hercyn-2-yl)-L-cysteine S-oxide <=> NH3 + Pyruvate + Ergothioneine + Sulfur-Acceptors (rxn51582)
- H+ + Donor-H2 + 2-(hydroxysulfanyl)hercynine <=> H2O + Ergothioneine + Sulfur-Acceptors (rxn53359)
- Mycothiol + ergothioneyl-N-demethyllincomycin <=> Ergothioneine + 1-(mycothiol-S-yl)-N-demethyllincomycin (rxn57162)
Consumed in:
- Ergothioneine <=> Hercynine (rxn06807)
- Ergothioneine + GDP-D-alpha-D-lincosamide => GDP + H+ + ergothioneyl-D-alpha-D-lincosamide (rxn60114)